Meclizine
Rattus norvegicus, Comparative Toxicogenomics Database, MeSH D008468

Meclizine results in increased activity of protein alternative form:
- Nr1i3 (PMID 21778469)

Meclizine results in increased activity of protein mutant form:
- Nr1i3 (PMID 21778469)
